Polypeptide chain elongation in Streptococcus pneumoniae (strain 70585)

Class: Protein biosynthesis

Member: Elongation factor P, gene efp (SP70585_0504), UniProt C1C5H0
  Location: Cytoplasm
  Function: Involved in peptide bond synthesis. Stimulates efficient translation and peptide-bond synthesis on native or reconstituted 70S ribosomes in vitro. Probably functions indirectly by altering the affinity of the ribosome for aminoacyl-tRNA, thus increasing their reactivity as acceptors for peptidyl transferase.
  Evidence for the pathway: by sequence model
